Lipe (Hormone-sensitive lipase, P54310), Mus musculus

Lipid metabolism enzyme curated in SwissLipids (SLP:000000314). Curated reactions: 9.

1. H2O + (9Z-octadecenoyl)-cholesterol => H+ + cholesterol + (9Z)-octadecenoate (RHEA:33876)
2. all-trans-retinyl palmitate + H2O => hexadecanoate + H+ + all-trans-retinol (RHEA:13934)
3. H2O + 1,2-dioleoylglycerol => (9Z)-octadecenoylglycerol + H+ + (9Z)-octadecenoate (RHEA:38456)
4. H2O + 2-(5Z,8Z,11Z,14Z)-eicosatetraenoylglycerol => (5Z,8Z,11Z,14Z)-eicosatetraenoate + glycerol + H+ (RHEA:26133)
5. 1-(9Z)-octadecenoylglycerol + H2O => H+ + glycerol + (9Z)-octadecenoate (RHEA:38488)
6. H2O + 2-(9Z)-octadecenoylglycerol => (9Z)-octadecenoate + H+ + glycerol (RHEA:38492)
7. 1-O-hexadecyl-2-acetyl-sn-glycerol + H2O => 1-O-hexadecyl-sn-glycerol + H+ + acetate (RHEA:38564)
8. 1,2-di-(9Z-octadecenoyl)-sn-glycerol + H2O => H+ + (9Z)-octadecenoate + (9Z)-octadecenoylglycerol (RHEA:39936)
9. 1,3-di-(9Z-octadecenoyl)-glycerol + H2O => (9Z)-octadecenoylglycerol + (9Z)-octadecenoate + H+ (RHEA:39940)